Organism: Bos taurus
Type: enzyme
EC: 2.7.1.107, 2.7.1.93
General function: Involved in calcium ion binding
Specific function: Upon cell stimulation converts the second messenger diacylglycerol into phosphatidate, initiating the resynthesis of phosphatidylinositols and attenuating protein kinase C activity.

Reactions
DG(16:0/16:0/0:0) => PA(16:0/16:0)
DG(16:0/16:0/0:0) + Adenosine triphosphate => PA(16:0/16:0) + ADP

Pathways
Glycerolipid Metabolism (SMP0087230); Phospholipid Biosynthesis (SMP0087228)

Associated metabolites
Glycerol; Calcium; Zinc; ADP

Protein: Diacylglycerol kinase alpha (gene DGKA, UniProt A0JN54, BMDBP01064)